Reaction: Periplasmic lipopolysaccharide group O:56 with a short O antigen polysaccharide + undecaprenyl diphosphate = Periplasmic O antigen group O:56 polysaccharide with a short chain length (15 repeat units) + Core oligosaccharide lipid A
Not balanced or not checked.

The same reaction in each source database:
- BiGG: H+ + Undecaprenyl diphosphate + Periplasmic lipopolysaccharide group O:56 with a short O antigen polysaccharide = Core oligosaccharide lipid A + Periplasmic O antigen group O:56 polysaccharide with a short chain length (15 repeat units)

Names: Short O-antigen polysaccharide consisting of 15 repeat units group O:56 to lipopolysaccharide ligase

Source identifiers: BiGG OA56LST
MetaNetX MNXR160036
